Nucleosome_H3.1t variant
Type: complex
Organism: Homo sapiens
Identifier: SIGNOR-C325
Members: H2AC4, H2BC11, H4C1, H3-4

Targets:
1. Nucleosome_H3.1t variant (complex) up-regulates Chromatine_condensation (phenotype) (indirect). PMID 20498094
2. Nucleosome_H3.1t variant (complex) down-regulates Transcritpional_activation (phenotype) (indirect). PMID 15623580